# The DUF554 (DUF554) Family (TC 9.B.120)

Transporter Classification Database family. Class 9: Incompletely Characterized Transport Systems; subclass 9.B: Putative transport proteins. 9 transport systems.

9.B.120.1.1  PFO4474 family protein, YqgA
Example: YqgA of E. coli (Q46831) [Bacteria]
Protein: yqgA (Q46831) - Uncharacterized protein YqgA - Escherichia coli (strain K12) - 8 TMS - Cell membrane / Multi-pass membrane protein
PMIDs: 9278503, 16738553
Pfam: PF04474

9.B.120.1.2  Putative transport protein of 7 or 8 TMSs
Example: Transport protein of Bacillus subtilis (G4P6M9) [Bacteria]
Protein: G4P6M9 - Transport protein - Bacillus subtilis subsp. subtilis RO-NN-1 - 7 TMS
Pfam: PF04474

9.B.120.1.3  Hypothetical protein of 7-8 TMSs
Example: HP of Thermus thermophilus (Q5SJX5) [Bacteria]
Protein: TTH_RS04525 (Q5SJX5) - Putative uncharacterized protein TTHA0877 - Thermus thermophilus (strain HB8 / ATCC 27634 / DSM 579) - 7 TMS
Pfam: PF04474

9.B.120.1.4  Transporter of 7-8 TMSs
Example: Transporter of Lactobacillus amylovorus (F2M2W9) [Bacteria]
Protein: F2M2W9 - Transport protein - Lactobacillus amylovorus (strain GRL 1118) - 8 TMS
PMIDs: 21478337
Pfam: PF04474

9.B.120.1.5  Hypothetical protein of 256 aas and 8 TM
Example: HP of Deinococcus proteolyticus (F0RPM5) [Bacteria]
Protein: F0RPM5 - Putative uncharacterized protein - Deinococcus proteolyticus (strain ATCC 35074 / DSM 20540 / JCM 6276 / NBRC 101906 / NCIMB 13154 / VKM Ac-1939 / CCM 2703) - 8 TMS
Pfam: PF04474

9.B.120.1.6  Hypothetical protein of 7-8 TMSs
Example: HP of Cyanobium sp. PCC 7001 (B5IQA5) [Cyanobacteria]
Protein: B5IQA5 - Putative uncharacterized protein - Cyanobium sp. PCC 7001 - 7 TMS
Pfam: PF04474

9.B.120.1.7  Uncharacterized protein of 222 aas and 8 TMSs in a 3 + 5 TMS arrangement.
Example: UP of Thermofilum pendens
Protein: TPEN_RS07860 (A1S0F2) - DUF554 domain-containing protein - Thermofilum pendens (strain DSM 2475 / Hrk 5) - 8 TMS

9.B.120.1.8  DUF554 protein, YdfK, of 228 aas and probably 8 TMSs in a 3 + 5 TMS arrangement, possibly related to TC family 2.A.7 (DMT superfamily)
Example: YdfK of Desulfonauticus submarinus
Protein: SDO08619.1 - hypothetical protein SAMN04488516_12111 - Desulfonauticus submarinus - 7 TMS

9.B.120.1.9  DUF554 domain-containing protein of 270 aas and 8 TMSs in a 3 + 5 TMS arrangement.
Example: DUF554 protein of Natranaerobius thermophilus
Protein: NYE48519.1 - hypothetical protein HDA32_003639 - Spinactinospora alkalitolerans - 8 TMS